Design of Hedgehog pathway inhibitors for cancer treatment
Design of Hedgehog pathway inhibitors for cancer treatment. Jitender Bariwal, et al. Med Res Rev. 2019 May;39(3):1137-1204. PMC6714585, F22

A-D, Development of medium size/macrocyclic rings as inhibitors of the Hh signaling pathway. Hh, Hedgehog [Color figure can be viewed at wileyonlinelibrary.com]
